Organism: Homo sapiens
General function: Involved in guanyl-nucleotide exchange factor activity
Specific function: Guanine nucleotide exchange factor (GEF) for Rab3A, a GTPase that regulates synaptic vesicle exocytosis
Domains: Sec2p (PF06428)

## Associated metabolites
Guanosine triphosphate; Guanosine diphosphate; Guanosine monophosphate

## References
PMID 15489334

Protein: Guanine nucleotide exchange factor for Rab-3A (gene RAB3IL1, UniProt Q8TBN0, HMDBP11494, locus 11q12.2); also called Rab-3A-interacting-like protein 1, Rab3A-interacting-like protein 1, Rabin3-like 1